Reaction: CoA (MNXM727276) + a 1-acylglycerone 3-phosphate (MNXM731566) = Acyl-CoA (MNXM729259) + dihydroxyacetone phosphate (MNXM77)
Not balanced or not checked.
Compounds:
- CoA (MNXM727276; chebi:57287), C21H32N7O16P3S, charge -4, SMILES CC(C)(COP(=O)([O-])OP(=O)([O-])OC[C@H]1O[C@@H](N2C=NC3=C2N=CN=C3N)[C@H](O)[C@@H]1OP(=O)([O-])[O-])[C@@H](O)C(=O)NCCC(=O)NCCS
- a 1-acylglycerone 3-phosphate (MNXM731566; chebi:57534), C4H4O7P*, charge -2, SMILES [*]C(=O)OCC(=O)COP(=O)([O-])[O-]
- Acyl-CoA (MNXM729259; keggC:C00040), C22H35N7O17P3S*, charge 0, SMILES [*]C(=O)SCCNC(=O)CCNC(=O)[C@H](O)C(C)(C)COP(=O)(O)OP(=O)(O)OC[C@H]1O[C@@H](N2C=NC3=C2N=CN=C3N)[C@H](O)[C@@H]1OP(=O)(O)O
- dihydroxyacetone phosphate (MNXM77; chebi:57642), C3H5O6P, charge -2, SMILES O=C(CO)COP(=O)([O-])[O-]

The same reaction in each source database:
- KEGG: Acyl-CoA + Glycerone phosphate <=> CoA + Acylglycerone phosphate

Names: acyl-CoA:glycerone-phosphate O-acyltransferase; glycerone-phosphate O-acyltransferase
EC numbers: 2.3.1.42 (glycerone-phosphate O-acyltransferase)
Source identifiers: KEGG R01013
MetaNetX MNXR147134
